# GLB1
Organism: Homo sapiens

Complexes listed under this subunit:
HT_DM_Cluster238: GLB1, GLB1L, NOSTRIN, GLB1L2, GLB1L3, MARS2 [Compleat; PMID 22036573]
GLB1 x4 [PDB; PDB:3wf0, PDB:3wf1, PDB:3wf4, PDB:3thc, PDB:3wez, PDB:3wf2, PDB:3thd, PDB:3wf3]